Reaction: H+ + NHDPH + Desmyoinositol mycothione <-> NHDP+ + 2 Desmyoinositol mycothiol (SABIO-RK)
MetaNetX Reaction: MNXR172475

Mycobacterium tuberculosis: mycothione reductase (EC 1.8.1.15), mtr (P9WHH3). Source: Expression, purification, and characterization of Mycobacterium tuberculosis mycothione reductase (PMID 10512639).
  H+ + Desmyoinositol mycothione + NHDPH => Desmyoinositol mycothiol + NHDP+; cofactor FAD; rate law Michaelis-Menten; recombinant; pH 7.6; Km(NHDPH) 2.3e-05 ± 1e-06 M, concentration(Desmyoinositol mycothione) 0.0008 M